Pathway: lipoprotein biosynthesis (diacylglyceryl transfer)
Organism: Escherichia coli O17:K52:H18 (strain UMN026 / ExPEC)

Class: Protein modification

Member: Phosphatidylglycerol--prolipoprotein diacylglyceryl transferase, gene lgt (ECUMN_3155), UniProt B7N760, EC 2.5.1.145
  L-cysteinyl-[prolipoprotein] + a 1,2-diacyl-sn-glycero-3-phospho-(1'-sn-glycerol) = an S-1,2-diacyl-sn-glyceryl-L-cysteinyl-[prolipoprotein] + sn-glycerol 1-phosphate + H(+) [RHEA:56712]
  Location: Cell inner membrane; Multi-pass membrane protein
  Evidence for the pathway: by sequence model
